MNXR150707: (Z)-2-methylureidoacrylate amidohydrolase

Reaction: CO2 (MNXM13) + NH4(+) (MNXM729302) + (Z)-2-methylaminoacrylate (MNXM748096) = H(+) (MNXM1) + (Z)-2-methylureidoacrylate (MNXM747354) + H2O (WATER)
Mass and charge balanced.
Compounds:
- CO2 (MNXM13; chebi:16526), CO2, charge 0, SMILES O=C=O
- NH4(+) (MNXM729302; chebi:28938), H4N, charge 1, SMILES [H][N+]([H])([H])[H]
- (Z)-2-methylaminoacrylate (MNXM748096; chebi:145735), C4H6NO2, charge -1, SMILES C/C(=C/N)C(=O)[O-]
- H(+) (MNXM1; mnx:PROTON), H, charge 1, SMILES [H+]
- (Z)-2-methylureidoacrylate (MNXM747354; chebi:143783), C5H7N2O3, charge -1, SMILES C/C(=C/NC(N)=O)C(=O)[O-]
- H2O (WATER; mnx:WATER), H2O, charge 0, SMILES [H]O[H]
EC numbers: 3.5.1.110 (ureidoacrylate amidohydrolase)

The same reaction in each source database:
- KEGG R12623 ((Z)-2-methylureidoacrylate amidohydrolase): Methylureidoacrylate + H2O <=> Methylaminoacrylate + CO2 + Ammonia
- MetaCyc RXN-12895: (Z)-2-methylureidoacrylate + H2O + H+ => (Z)-2-methylaminoacrylate + CO2 + ammonium
- Rhea 42620: (Z)-2-methylureidoacrylate + H2O + H(+) = (Z)-2-methylaminoacrylate + NH4(+) + CO2
